N-Terminal amino acid (cpd11810) in ModelSEED biochemistry

formula C2H4NOR2, charge 1, mass 59.0; SMILES *C(=O)[C@H](*)[NH3+]

Synonyms: N-terminal L-alpha-amino-acid residue; N-terminal L-alpha-amino-acid(1+) residue; N-terminal-Amino-Acids; Peptide-Holder-Alternative; a [protein] N-terminal amino acid; an N-terminal amino acyl-[protein]; peptide

KEGG C01076; MetaCyc N-terminal-Amino-Acids, Peptide-Holder-Alternative; ChEBI 78597

Formed in:
- H2O + N-Acyl-Peptides <=> N-Terminal amino acid + N-Acylated-Amino-Acids (rxn40501, EC 3.4.19.1)
- H2O + Peptide-with-N-terminal-Alanine <=> L-Alanine + N-Terminal amino acid (rxn40607, EC 3.4.11.14, 3.4.11.2)
- H2O + Prothrombins <=> N-Terminal amino acid + Thrombins + Peptides-holder (rxn40672, EC 3.4.21.6, 3.4.21.60)
- H2O + Charged-fMET-tRNAs <=> N-Formyl-L-methionine + N-Terminal amino acid (rxn41202, EC 3.4.19.7)
- H2O + Peptide-with-N-terminal-Leucine <=> L-Leucine + N-Terminal amino acid (rxn41417, EC 3.4.11.10)
- H2O + Beta-Aspartyl-Peptides <=> L-Aspartate + N-Terminal amino acid (rxn41478)
- H2O + Peptide-with-N-terminal-Arginine <=> L-Arginine + N-Terminal amino acid (rxn41682, EC 3.4.11.6)
- H2O + Peptide-with-internal-glycine <=> N-Terminal amino acid + Peptide-with-C-terminal-Glycine (rxn41944, EC 3.4.22.25)
- H2O + Aminopeptidase-S-Substrates <=> N-Terminal amino acid + Amino-Acids-20 (rxn42290, EC 3.4.11.24)
- H2O + Peptide-with-N-terminal-Aspartate <=> L-Aspartate + N-Terminal amino acid (rxn42527, EC 3.4.11.21)
- H2O + Protein-With-N-Terminal-Met <=> L-Methionine + N-Terminal amino acid (rxn42794)
- H2O + PepB-Aminopeptidase-Substrates <=> N-Terminal amino acid + Amino-Acids-20 (rxn42870, EC 3.4.11.23)
- H2O + Protein-With-N-Terminal-Pro <=> L-Proline + N-Terminal amino acid (rxn42878, EC 3.4.11.5)
- H2O + Fibrin <=> N-Terminal amino acid + Peptides-holder (rxn43000, EC 3.4.21.1, 3.4.21.2)
- H2O + Peptides-with-pro-in-3rd-position <=> N-Terminal amino acid + Prolyltripeptides (rxn44323, EC 3.4.14.12)
- H2O + Protein-With-N-Terminal-D-AminoAcids <=> N-Terminal amino acid + D-Amino-Acids (rxn44472, EC 3.4.11.19)
- H2O + Peptides-with-Lys-Arg-bond <=> N-Terminal amino acid + Peptide-with-C-terminal-Lysine-Arginine (rxn44503, EC 3.4.21.121)
- H2O + Protein-With-N-Terminal-L-Amino-Acid <=> N-Terminal amino acid + Amino-Acids-20 (rxn45043, EC 3.4.11.13, 3.4.11.22)
- H2O + Aminopeptidase-Ey-Substrates <=> N-Terminal amino acid + Amino-Acids-20 (rxn45290, EC 3.4.11.20)
- H2O + Xaa-Pro-Dipeptidyl-Peptidase-Substrates <=> N-Terminal amino acid + Dipeptides-With-Proline-Carboxy (rxn45424, EC 3.4.14.11)
- H2O + Peptide-with-N-terminal-Cysteine <=> L-Cysteine + N-Terminal amino acid (rxn45617, EC 3.4.11.3)
- H2O + Peptides-with-Lys-Lys-bond <=> N-Terminal amino acid + Peptide-with-C-terminal-Lysine-Lysine (rxn46308)
- H2O + Proteins-with-N-Terminal-L-Glutamate <=> L-Glutamate + N-Terminal amino acid (rxn46376)
- H2O + Protein-With-N-Terminal-Tryptophans <=> L-Tryptophan + N-Terminal amino acid (rxn46563, EC 3.4.11.17)
- H2O + Peptide-containing-Lysine <=> N-Terminal amino acid + Peptide-with-C-terminal-Lysine (rxn46679, EC 3.4.22.47)
- H2O + Protein-N-terminal-5-oxo-prolines <=> 5-Oxoproline + N-Terminal amino acid (rxn47211, EC 3.4.19.3)
- H2O + Proteins-with-N-terminal-L-arginine <=> L-Arginine + N-Terminal amino acid (rxn47661)
- H2O + Peptide-with-N-terminal-Lysine <=> L-Lysine + N-Terminal amino acid (rxn48488, EC 3.4.11.15)
- patellamide A precursor peptide lacking leader peptide <=> N-Terminal amino acid + prepatellamide A containing thiazoline residues (rxn57755)
- patellamide C precursor peptide lacking leader peptide <=> N-Terminal amino acid + prepatellamide C containing thiazoline residues (rxn58034)
- H2O + a peptide containing lysine or arginine <=> N-Terminal amino acid + a peptide with lysine or arginine at the C-terminal (rxn58076)
- H2O + a peptide with an internal L-arginine <=> N-Terminal amino acid + Protein-C-terminal-L-Arginine (rxn58146)
Consumed in:
- N-Terminal amino acid + S-ubiquitinyl-UAP-E1-L-cysteine <=> H+ + L-Cysteine-Desulfurases + N-terminal-ubiquitinyl-proteins (rxn42981, EC 2.3.2.25)
- N-Terminal amino acid + S-ubi-N-term-specific-UCP-E2-L-cysteine <=> H+ + L-Cysteine-Desulfurases + N-terminal-ubiquitinyl-proteins (rxn44820)